3-hydroxyisovaleryl-CoA hydro-lyase
KEGG reaction R04137

[Equation]
3-Hydroxyisovaleryl-CoA <=> 3-Methylcrotonyl-CoA + H2O

[Compounds]
H2O (C00001, H2O)
3-Methylcrotonyl-CoA (C03069, C26H42N7O17P3S)
3-Hydroxyisovaleryl-CoA (C05998, C26H44N7O18P3S)

[Substrate-product pairs]
3-Methylcrotonyl-CoA / 3-Hydroxyisovaleryl-CoA (RC01086)

[Pathways]
Valine, leucine and isoleucine degradation (map00280)
Metabolic pathways (map01100)

[Enzymes]
enoyl-CoA hydratase (EC 4.2.1.17)

[Orthologs]
enoyl-CoA hydratase (paaF, echA, K01692): Arabidopsis ECHIA; E. coli paaF
3-hydroxyacyl-CoA dehydrogenase / enoyl-CoA hydratase / 3-hydroxybutyryl-CoA epimerase (fadJ, K01782): E. coli fadJ
3-hydroxyacyl-CoA dehydrogenase / enoyl-CoA hydratase / 3-hydroxybutyryl-CoA epimerase / enoyl-CoA isomerase (fadB, K01825): E. coli fadB
enoyl-CoA hydratase (ECHS1, K07511): human ECHS1
enoyl-CoA hydratase / 3-hydroxyacyl-CoA dehydrogenase / 3,2-trans-enoyl-CoA isomerase (EHHADH, K07514): human EHHADH
enoyl-CoA hydratase / long-chain 3-hydroxyacyl-CoA dehydrogenase (HADHA, K07515): human HADHA

[Cross-references]
RHEA: 31082
